Text mining of the figure suggests these Homo sapiens genes: RPS6KA3, MAPK1, POLD1, CHEK1, RPS6KA6, ATR, RPS6KA2, CDC25C, RPS6KA4, RPS6KA5, RPS6KA1, RPS6KB2, RPS6KB1

Caption: Schematic representation of the putative signaling cascades mediating G2/M cell cycle arrest induced by Vpr protein. Previously described pathways, including those described by Zimmerman et al. (*) (), who reported the involvement of the ATR-Chk1-mediated checkpoint pathway; Goh et al. (**) (), who reported the direct inhibition of Cdc25C by Vpr; and Ussar and Voss (***) (), who reported that the MEK2 knockdown results in centrosome amplification and multipolar spindle formation through reduced phosphorylation of RSK, are indicated. In our model, blockade of MEK2 activity also leads to cell cycle arrest at the G2/M checkpoint by decreasing ERK phosphorylation and abolishing the ability of the cells to recover from the G2/M checkpoint arrest.
Paper: Human Immunodeficiency Virus Type 1 Vpr-Dependent Cell Cycle Arrest through a Mitogen-Activated Protein Kinase Signal Transduction Pathway . Naoto Yoshizuka, et al. J Virol. 2005 Sep;79(17):11366-11381. PMC1193619, F8
Pathway figure: The putative signaling cascades mediating G2/M cell cycle arrest induced by Vpr protein
